Regulator: AHR (aryl hydrocarbon receptor) (part 1 of 2)
Species: Homo sapiens
Database: CollecTRI2
Regulator class: DNA-binding transcription factor
Content: signed links from curated resources and from text mining of abstracts (ExTRI2); counts in brackets are statements of an increase or a decrease

Activated targets (416):
- TGFB3: ExTRI2 (2 up, 1 down); PMID 14728982, 14752834, 9687573, 20350561
- BNIP3: ExTRI2; PMID 37004989, 28195146
- CXCL6 (C-X-C motif chemokine ligand 6): ExTRI2 (3 up, 0 down); PMID 28973351
- SMPD3: ExTRI2; PMID 35425032
- GNMT: ExTRI2; PMID 29416063
- IL22RA1 (interleukin 22 receptor subunit alpha 1): ExTRI2; PMID 37938575
- CES1: ExTRI2; PMID 22429928
- CCL3: ExTRI2; PMID 36355934
- ACVRL1: ExTRI2; PMID 37196526
- TNFAIP6: ExTRI2 (4 up, 0 down); PMID 29238069, 33422134, 34670590, 37507432
- HAVCR1: ExTRI2; PMID 32112355
- ADM (adrenomedullin): ExTRI2 (4 up, 0 down); PMID 22993405
- TGFBR2: ExTRI2; PMID 28923513
- CXCL14: ExTRI2; PMID 35439170
- EXOC3: ExTRI2 (4 up, 0 down); PMID 25268939, 17069994, 23859880, 18990726
- FGF23: ExTRI2 (2 up, 0 down); PMID 24614234, 36895836
- NOTCH1: ExTRI2 (4 up, 0 down); PMID 37984337, 33574691, 31325428
- CFL2: ExTRI2; PMID 35981476
- POR: ExTRI2; PMID 22978700
- PLK1: ExTRI2; PMID 10779392
- PTGS2 (prostaglandin-endoperoxide synthase 2): ExTRI2, GEREDB (42 up, 18 down); PMID 19056653, 9514655, 26415004, 18001219, 30501068, 28892097, 25850816, 24086407 and 35 more
- NOS2: ExTRI2 (7 up, 2 down); PMID 37511175, 15271786, 23233726, 31385165, 38071243, 25690886, 32512500, 24194396
- RFC3: ExTRI2, TRRUST, GEREDB (5 up, 0 down); PMID 12417031, 20190398
- TYRO3: ExTRI2; PMID 21844385
- SLC2A9: ExTRI2 (2 up, 0 down); PMID 27807007
- MFN2: ExTRI2; PMID 28177702
- MAD2L1: ExTRI2; PMID 11479202
- SKP2: ExTRI2; PMID 36930164, 33511555
- IFNA1: ExTRI2; PMID 23738920
- EZH2: ExTRI2 (2 up, 0 down); PMID 36635272, 32900487
- AOX1: ExTRI2; PMID 15664268
- FGFR2: ExTRI2; PMID 28339052, 19805408
- REG1B: ExTRI2 (3 up, 0 down); PMID 36871955, 30448775
- ATF4: ExTRI2 (2 up, 0 down); PMID 24330582
- TYR: ExTRI2 (2 up, 0 down); PMID 20973933, 34856342
- DCN: ExTRI2; PMID 24424784
- UGT2A3: ExTRI2; PMID 18523138
- HLA-DMB: ExTRI2; PMID 30090392
- SOD1: ExTRI2 (2 up, 0 down); PMID 12487371, 25831079, 29315775
- PON1: ExTRI2, NTNU Curated (8 up, 0 down); PMID 15458977, 15169886, 15990587, 24200861, 18519978, 22197899, 26434531, 26006071 and 2 more
- SAA1: ExTRI2, GEREDB (4 up, 2 down); PMID 19333233, 19903824, 20000589, 21127131, 22553215, 28662965
- IDO1: ExTRI2, GEREDB (29 up, 2 down); PMID 21041655, 33941684, 28376268, 34281987, 30289282, 25400638, 34477931, 37344101 and 25 more
- CXCL13: ExTRI2, CytReg, Pavlidis2021 (4 up, 0 down); PMID 17900530
- KLF2: ExTRI2; PMID 17337447
- MIR124-3 (microRNA 124-3): ExTRI2; PMID 31606975
- CD274: ExTRI2 (8 up, 1 down); PMID 38068712, 33941684, 35918714, 34714577, 37689786, 37662726, 35653568, 37760608
- SOD2: ExTRI2 (3 up, 1 down); PMID 24971714, 28254546, 21984831, 38159626, 33605487
- SLC17A5: ExTRI2; PMID 29737914
- CCL2: ExTRI2, GEREDB (7 up, 2 down); PMID 17376491, 19265715, 23037589, 21906671, 20707612, 25186463
- MT2A: ExTRI2, TRRUST, NTNU Curated, Pavlidis2021 (6 up, 0 down); PMID 23994556
- TJP1: ExTRI2 (2 up, 1 down); PMID 37499344, 34622690, 36621895
- IKZF3: ExTRI2 (4 up, 0 down); PMID 34349237, 22751139, 22814344
- IL18: ExTRI2; PMID 36975376
- HMOX1: ExTRI2 (6 up, 0 down); PMID 36877625, 25710172, 23583297, 18657588, 36573349, 33829974, 16581946, 27725188 and 1 more
- ENTPD1: ExTRI2 (11 up, 0 down); PMID 32409602, 32663496, 28469075, 36056390, 33208731, 30962630, 36066993, 30098863
- FSHB: ExTRI2; PMID 34954075
- VAV3: ExTRI2 (3 up, 0 down); PMID 21115475, 19158396, 24410994, 20190565
- NR3C1: ExTRI2; PMID 19463884
- RAF1: ExTRI2 (4 up, 0 down); PMID 18708364, 21262915
- SOCS1 (suppressor of cytokine signaling 1): ExTRI2; PMID 31882519
- SMPD1: ExTRI2; PMID 37004877
- ALB: ExTRI2 (4 up, 2 down); PMID 12051991, 8628281, 19936078, 32112355, 28922406
- PGRMC1: ExTRI2; PMID 27008165
- CYP1A2: ExTRI2, HTRI, TRRUST, GEREDB, Pavlidis2021, DoRothEA_A (109 up, 7 down); PMID 17785579, 21357676, 16636061, 11064004, 15028720, 9783729, 18989830, 17959153 and 143 more
- IL24: ExTRI2 (10 up, 0 down); PMID 28351761, 35500553, 34995713, 35272197, 34082239, 25445724, 34955744
- S100A9: ExTRI2; PMID 33167400
- MUC5AC: ExTRI2 (11 up, 1 down); PMID 34868022, 20709182, 33421718, 20971882
- SNAI2: ExTRI2 (7 up, 3 down); PMID 26971374, 23382382, 16952353, 32546278, 18983832, 18089804, 20833256, 31936153
- LIF: ExTRI2; PMID 14678569
- STAR: ExTRI2 (3 up, 0 down); PMID 11595506, 18418030
- KRT14: ExTRI2 (3 up, 0 down); PMID 24287212
- KRT7 (keratin 7): ExTRI2; PMID 33648912
- ERVFRD-1: ExTRI2; PMID 24361490
- FOXP3 (forkhead box P3): ExTRI2, GEREDB (4 up, 2 down); PMID 20706985, 23586923, 21858153, 36056390, 28113104, 37397914, 27581538, 31102993 and 1 more
- DCTN6: ExTRI2 (7 up, 1 down); PMID 15077192, 18022818, 15157999, 24535918, 22686307, 30013037, 28488695
- CYBB: ExTRI2; PMID 16107552
- UGT1A1: ExTRI2, TRRUST, SIGNOR, Pavlidis2021 (49 up, 1 down); PMID 18172616, 19525444, 12566446, 16399344, 15860653, 12948865, 19356098, 31035043 and 41 more
- CEBPB: ExTRI2; PMID 9634001
- IFNG: ExTRI2, GEREDB (12 up, 8 down); PMID 16289099, 19461128, 34147124, 24150244, 17579044, 18024991, 22110376, 37287978 and 4 more
- DEFB103B: ExTRI2; PMID 30176668
- RETNLB: ExTRI2; PMID 27153778
- E2F1: ExTRI2 (4 up, 2 down); PMID 24586395, 28398627, 23912710, 24171117, 20190398
- TFAP2A: ExTRI2; PMID 37333234
- GLB1: ExTRI2 (2 up, 0 down); PMID 37769996, 31812582, 6845462
- ITGB1: ExTRI2 (3 up, 0 down); PMID 23333462
- MIR335: ExTRI2 (2 up, 0 down); PMID 22034498, 34782204
- SERPINB2: ExTRI2, GEREDB (8 up, 0 down); PMID 19822660, 31176714, 33387293, 7984872, 36214226, 27796684, 31609478, 12548657 and 2 more
- HPGDS: ExTRI2 (2 up, 0 down); PMID 8996235, 19666105, 27172127
- SOCS2: ExTRI2 (3 up, 0 down); PMID 15371557, 22693634
- GBA1: ExTRI2; PMID 37004877
- SLC1A5: ExTRI2; PMID 35256945
- GSTP1: ExTRI2 (2 up, 0 down); PMID 31035043, 12548657, 24914470, 31575313, 10051428
- SPTLC2: ExTRI2 (2 up, 0 down); PMID 34097992
- CCL1: ExTRI2, CytReg, Pavlidis2021 (16 up, 1 down); PMID 17900530, 16679317, 27888289, 18089838, 19302817
- ABHD2: ExTRI2 (2 up, 0 down); PMID 32146146
- AGR2 (anterior gradient 2, protein disulphide isomerase family member): ExTRI2; PMID 20299546
- VAV1: ExTRI2; PMID 24410994
- NFE2L2: ExTRI2, Pavlidis2021 (24 up, 1 down); PMID 15790560, 17709388, 21569840, 21878739, 36871955, 29964168, 23583297, 21753779 and 27 more
- COMT: ExTRI2; PMID 28710019
- ARG1: ExTRI2; PMID 37216760
- CCR2: ExTRI2; PMID 30962630
- SMAD3: ExTRI2 (2 up, 0 down); PMID 27519288, 33724679
- CHIA: ExTRI2; PMID 27153778
- FKBP5: ExTRI2; PMID 36613955
- GADD45B: ExTRI2 (2 up, 0 down); PMID 30346592
- IL22: ExTRI2, CytReg, GEREDB (92 up, 3 down); PMID 19578368, 20980695, 19682928, 20231432, 24390134, 23022954, 37742185, 32941865 and 82 more
- CBR1: ExTRI2, GEREDB, Pavlidis2021 (8 up, 2 down); PMID 17569794, 22531821
- SLC13A5: ExTRI2 (5 up, 0 down); PMID 26303333, 34677420
- GSR: ExTRI2; PMID 11434900
- ABCB4: ExTRI2; PMID 12065443, 21048045
- KLF4: ExTRI2; PMID 32546741, 30962630
- CYP19A1: ExTRI2, NTNU Curated (10 up, 3 down); PMID 20823264, 16260617, 27796684, 27900579, 17512696, 28956952, 31698960
- HDAC1: ExTRI2; PMID 24658119, 30872677
- MIR132: ExTRI2 (4 up, 0 down); PMID 29017096, 33443169, 37080521
- CCR6: ExTRI2; PMID 23999131
- HIF1A: ExTRI2 (5 up, 4 down); PMID 33204326, 26183215, 26350169, 17069994, 31016362, 20736373, 12665660, 36895836 and 3 more
- CYP11B1: ExTRI2 (2 up, 0 down); PMID 16396990
- CSF2: ExTRI2, CytReg (2 up, 0 down); PMID 26860885, 21844385
- CDKN1A: ExTRI2, GEREDB (20 up, 2 down); PMID 12203118, 28424418, 24431146, 25800090, 15882963, 25150061, 20371965, 31812582 and 8 more
- ABCA4: ExTRI2; PMID 22761424
- UGT1A4: ExTRI2, GEREDB; PMID 18433817
- CD40: ExTRI2; PMID 19454665
- MAPK8: ExTRI2 (2 up, 0 down); PMID 34352786, 23291558
- SQSTM1: ExTRI2; PMID 30971064
- CXCL8: ExTRI2, CytReg, GEREDB, Pavlidis2021 (33 up, 6 down); PMID 18289803, 25201625, 36273671, 30056444, 21640702, 28285151, 25909326, 21753779 and 17 more
- LDHA: ExTRI2 (2 up, 0 down); PMID 32611766
- FASLG: ExTRI2, GEREDB (3 up, 0 down); PMID 16399633, 15972635, 16940415, 33893898
- AHRR (aryl hydrocarbon receptor repressor): ExTRI2, TRRUST (11 up, 10 down); PMID 18848529, 37573390, 33746961, 32366032, 29738842, 36471583, 36801011, 34461234 and 35 more
- CLDN4: ExTRI2; PMID 37734479
- CYP2A13: ExTRI2 (7 up, 0 down); PMID 15657367, 29788535, 22497566, 11979426
- MEMO1: ExTRI2 (2 up, 0 down); PMID 27941874
- CES2 (carboxylesterase 2): ExTRI2; PMID 22429928
- IL2RA: ExTRI2 (2 up, 0 down); PMID 18382861, 19635034
- CLDN1: ExTRI2 (2 up, 0 down); PMID 27752740, 32546278, 36621895
- COPS8: ExTRI2; PMID 34994476
- CYP2B6: ExTRI2, TRRUST (7 up, 0 down); PMID 19928584, 34373448, 19255596, 8310450, 25824487, 21787672, 17118915, 12754102 and 2 more
- UGT1A3: ExTRI2, GEREDB (2 up, 0 down); PMID 18677463, 18179178, 11043581
- GSTA1: ExTRI2 (2 up, 0 down); PMID 18329192, 33035518, 25218365
- SLCO2B1: ExTRI2, GEREDB; PMID 15919853, 29222397
- RELB: ExTRI2 (6 up, 2 down); PMID 18697742, 25831079, 28171546, 25987214, 24752502
- FGF21: ExTRI2 (8 up, 5 down); PMID 27226639, 24769090, 30813227, 26741352, 25614121, 34748822
- UGT2B7: ExTRI2 (2 up, 0 down); PMID 10220484
- CYP21A2: ExTRI2 (10 up, 0 down); PMID 11577022, 9860927, 19525444, 9418899, 25324842, 15572371, 10639156, 38134965 and 6 more
- SCD: ExTRI2; PMID 36077780
- AICDA: ExTRI2; PMID 30835944
- IL37: ExTRI2 (2 up, 0 down); PMID 37834081, 35663970
- SLC5A1: ExTRI2; PMID 15885268
- ALDH1A3: ExTRI2 (3 up, 0 down); PMID 38168770, 36148682, 29302888
- PARP1: ExTRI2 (8 up, 0 down); PMID 34146543, 31083300, 33063092, 23508103, 31694960, 18958682, 29302888, 23275542 and 2 more
- VEGFB: ExTRI2 (4 up, 0 down); PMID 35773697, 34301821
- TGM2: ExTRI2 (2 up, 0 down); PMID 32704090, 16480812
- NEFL: ExTRI2; PMID 31775093
- THBS1 (thrombospondin 1): ExTRI2 (2 up, 0 down); PMID 18515748, 19126602, 16187295
- FSHR: ExTRI2 (3 up, 0 down); PMID 22116805, 17594909
- ISX: ExTRI2 (2 up, 2 down); PMID 28625979, 28398627
- HELLS: ExTRI2 (4 up, 0 down); PMID 30094095
- HLA-DRA: ExTRI2; PMID 30090392
- ABCB1: ExTRI2, GEREDB (5 up, 1 down); PMID 11096091, 25858487, 30092417, 30963442, 30098863, 20855224, 12065443, 29222397
- CYP11B2: ExTRI2 (2 up, 0 down); PMID 16396990
- UGT1A9: ExTRI2 (2 up, 0 down); PMID 10220484
- SRC: ExTRI2 (4 up, 3 down); PMID 35280469, 35185907, 24171117, 35538691, 31328183, 29229632, 21145940
- ADGRE1: ExTRI2; PMID 30099064
- CYP2F1: ExTRI2; PMID 20187624
- NOTCH3: ExTRI2; PMID 26838552
- IL9: ExTRI2 (4 up, 1 down); PMID 23478803, 34394826, 24692846
- NR1I2: ExTRI2 (2 up, 1 down); PMID 28571685, 31796845, 22076448
- UMPS: ExTRI2 (2 up, 0 down); PMID 32611766
- ABCB6: ExTRI2 (3 up, 0 down); PMID 22761424, 19041851
- PPIG (peptidylprolyl isomerase G): ExTRI2 (5 up, 0 down); PMID 26613509, 17049425, 12730383, 22466549, 26516577, 12388843
- PRDM1: ExTRI2, GEREDB (5 up, 0 down); PMID 20478695, 28011866, 28930664, 25615839
- CTSL: ExTRI2; PMID 22871890
- MITF: ExTRI2 (2 up, 0 down); PMID 33711628, 23802610, 33438493, 34856342
- NOX1: ExTRI2; PMID 36573349
- CDH1: ExTRI2, GEREDB (8 up, 4 down); PMID 19648964, 21863216, 27129092, 27752740, 23382382, 33800744, 26183215, 24424784 and 1 more
- CLDN3 (claudin 3): ExTRI2; PMID 37393618
- TNFSF13B: ExTRI2, CytReg, Pavlidis2021 (4 up, 0 down); PMID 17900530
- CYP27B1: ExTRI2 (11 up, 2 down); PMID 8215422, 30165701, 12646173, 19223575, 18806953, 12455047, 23112805, 20961953 and 6 more
- TRPV6: ExTRI2; PMID 31417158
- ERBB2: ExTRI2; PMID 19604390
- IRF3: Pavlidis2021; PMID 17900530
- CD163 (CD163 molecule): ExTRI2 (2 up, 0 down); PMID 30289282, 26925780
- IGFBP3: ExTRI2; PMID 16480812
- LCK: ExTRI2 (4 up, 0 down); PMID 29860352, 35558082, 33936048
- SOX9: ExTRI2 (2 up, 0 down); PMID 27068235, 21168493
- NEDD9: ExTRI2 (2 up, 0 down); PMID 19648964
- MYC: ExTRI2, TRRUST, NTNU Curated, DoRothEA_A (11 up, 5 down); PMID 11114727, 16091746, 32546741, 33907570, 34657603, 27601158, 32611766
- GCG: ExTRI2 (2 up, 0 down); PMID 37729987, 36782071
- ATF3: ExTRI2; PMID 25548370, 25486199
- MDM2: ExTRI2, GEREDB (3 up, 0 down); PMID 10856296, 24176857
- PLEK: ExTRI2; PMID 19559082
- IL2: ExTRI2 (5 up, 1 down); PMID 11120824, 28833046, 22814344
- PKM: ExTRI2 (2 up, 0 down); PMID 31251971, 29752288
- HK2: ExTRI2 (2 up, 0 down); PMID 35609998, 33602893
- BCL2L1: ExTRI2 (2 up, 0 down); PMID 9223661, 35742838, 17823287
- TNFSF11: ExTRI2; PMID 30127998, 33082071
- B3GAT2 (beta-1,3-glucuronyltransferase 2): ExTRI2 (4 up, 0 down); PMID 22185956, 11841785, 19880377, 25489928, 19118567
- EGFR: ExTRI2 (3 up, 0 down); PMID 17934341, 7984872, 36975376, 30733286
- IL1A: ExTRI2 (5 up, 0 down); PMID 30176668, 38159626, 30595799, 28481916, 30090392
- CYGB: ExTRI2 (2 up, 0 down); PMID 25781201, 30450577
- RUNX1: ExTRI2 (2 up, 0 down); PMID 37919525
- MIR142: ExTRI2; PMID 33204326
- KRT10: ExTRI2 (2 up, 0 down); PMID 27544633, 33648912
- CD24: ExTRI2; PMID 19454665
- AZIN1: ExTRI2; PMID 30198908
- ITGA6: ExTRI2 (2 up, 0 down); PMID 35694715, 36307019
- GALNT3: ExTRI2 (3 up, 0 down); PMID 24614234, 36895836
- PTGS1: ExTRI2; PMID 37081886
- SYK: ExTRI2; PMID 36966295
- TP63: ExTRI2; PMID 36292946
- CDX2: ExTRI2 (2 up, 0 down); PMID 36029422
- ODC1: ExTRI2; PMID 30198908
- TXN: ExTRI2; PMID 34559190, 8680082
- SCIN: ExTRI2 (5 up, 0 down); PMID 11883943, 11408608, 36148682, 18958682
- AKR1C3: ExTRI2 (3 up, 0 down); PMID 31253396, 36841845
- CYP24A1: ExTRI2 (2 up, 0 down); PMID 19244278
- ABCA12: ExTRI2 (2 up, 0 down); PMID 37004877
- FLT1: ExTRI2; PMID 15946950
- HBEGF: ExTRI2; PMID 23196670, 36352257
- HAMP: ExTRI2 (2 up, 1 down); PMID 28992067, 31669099, 26325330
- PRL: ExTRI2, GEREDB (2 up, 1 down); PMID 16188257, 22975028, 31352040, 21187122, 15833929
- NDRG1: ExTRI2 (4 up, 0 down); PMID 26852918
- CCNG2: ExTRI2, TRRUST, NTNU Curated (3 up, 0 down); PMID 22596188
- CRMP1: ExTRI2; PMID 28177702
- INS: ExTRI2; PMID 15496506, 36418969
- MAPK1: ExTRI2 (3 up, 0 down); PMID 29703420, 21740303, 24163404
- GUCY1A1: NTNU Curated (2 up, 0 down); PMID 16919260
- CDKN1B: ExTRI2, GEREDB (6 up, 2 down); PMID 15077192, 10398686, 35735777, 14742689, 37506922, 22686307, 36401795, 25178717
- PTPN6: ExTRI2; PMID 27546522
- OCLN: ExTRI2 (5 up, 0 down); PMID 33811696, 37499344, 37734479
- AKR1A1: ExTRI2; PMID 33022287
- NOX4: ExTRI2 (2 up, 0 down); PMID 34847078, 23037589
- CDC25C: ExTRI2; PMID 22266097
- SLC22A6: ExTRI2; PMID 31341083
- IL4: ExTRI2, CytReg (2 up, 0 down); PMID 27888289, 36975775
- SREBF2: ExTRI2 (2 up, 0 down); PMID 31417158
- UGT1A6: ExTRI2, HTRI, TRRUST, GEREDB, NTNU Curated, Pavlidis2021, DoRothEA_A (28 up, 1 down); PMID 9466822, 19831498, 8068691, 9762354, 11368516, 19525444, 15860653, 36000181 and 13 more
- TFAM: ExTRI2; PMID 33709099
- RAB3D: ExTRI2 (3 up, 0 down); PMID 36153645
- MARCO: ExTRI2; PMID 33906960
- CD36: ExTRI2, GEREDB (4 up, 0 down); PMID 20831858, 20303349, 37310396
- ASB2: ExTRI2; PMID 33717133
- BATF (basic leucine zipper ATF-like transcription factor): ExTRI2; PMID 26276877
- CYP2E1: ExTRI2 (6 up, 0 down); PMID 22834477, 12388843, 25350237
- ABCC3: ExTRI2, GEREDB (3 up, 0 down); PMID 15833929, 30898553, 23831372, 20005886
- ABCG2: ExTRI2, TRRUST, GEREDB, NTNU Curated (32 up, 1 down); PMID 20460431, 20804740, 15917307, 21357443, 32546741, 29706625, 30986993, 25858487 and 16 more
- OVOL1: ExTRI2 (6 up, 1 down); PMID 28892018, 28703805, 36725458, 33302042, 32214018
- MMP1: ExTRI2, GEREDB (18 up, 1 down); PMID 19755661, 23614742, 32439897, 29703420, 15075337, 26992058, 24469321, 31925646 and 3 more
- PCNA (proliferating cell nuclear antigen): ExTRI2, TRRUST (6 up, 0 down); PMID 12417031, 20190398, 31925646, 17606626
- SLC27A1: ExTRI2; PMID 33288249
- ABCC1: ExTRI2; PMID 15833929
- REN: ExTRI2 (2 up, 0 down); PMID 25343458, 32095460
- WNT4: ExTRI2; PMID 21863216
- CSK: ExTRI2; PMID 8937476
- EGR1 (early growth response 1): ExTRI2 (5 up, 0 down); PMID 36200927, 15342960
- TIPARP: ExTRI2 (13 up, 1 down); PMID 31083300, 29274782, 29738842, 34146543, 20876576, 27089381, 23508103, 34129049 and 13 more
- UGCG: ExTRI2 (5 up, 0 down); PMID 37004877, 34843781
- AKT1: ExTRI2 (5 up, 3 down); PMID 33431899, 17018692, 26476001, 35742838, 9223661, 34848742
- ZHX2 (zinc fingers and homeoboxes 2): ExTRI2; PMID 21740303
- TMPRSS2: ExTRI2; PMID 36975376, 33069705
- KIT: ExTRI2 (5 up, 0 down); PMID 21844385, 34559190, 28286805, 20861855, 28276465, 23462117
- IVL (involucrin): ExTRI2 (6 up, 0 down); PMID 29866992, 32751111, 27544633, 33648912
- MIR26B: ExTRI2; PMID 34079082
- FOXO1: ExTRI2; PMID 37747052
- PDGFB: ExTRI2 (2 up, 0 down); PMID 25896968
- TGM1: ExTRI2 (2 up, 0 down); PMID 16985168
- CYP1B1: ExTRI2, HTRI, TRRUST, SIGNOR, GEREDB, Pavlidis2021, DoRothEA_A (227 up, 10 down); PMID 17785579, 12801909, 16115918, 19287966, 12376470, 19376845, 21742528, 24299737 and 300 more
- ADGRF1: ExTRI2; PMID 36148682
- MMP13: ExTRI2; PMID 32799115
- ACTA1: ExTRI2; PMID 27697457
- POLK: ExTRI2 (5 up, 0 down); PMID 23026235, 11733032
- MYBL1: ExTRI2; PMID 25769544
- SPP1: ExTRI2, GEREDB (11 up, 4 down); PMID 15735673, 22037483, 31911663, 35739584, 25186463, 31847600
- UGT1A10: ExTRI2 (2 up, 0 down); PMID 20053997, 22273977
- IL1B: ExTRI2, TRRUST, CytReg, GEREDB (32 up, 8 down); PMID 23349129, 14725856, 15019843, 30176668, 34352786, 14993811, 30289282, 35500553 and 27 more
- IGFBP4: ExTRI2; PMID 23639626
- GUSB: ExTRI2; PMID 20936562
- VCAM1: ExTRI2 (2 up, 0 down); PMID 38068712, 12079426
- HES5: ExTRI2; PMID 33574691
- DUOX2: ExTRI2; PMID 31251971
- PDLIM7: ExTRI2; PMID 19279104
- EREG: ExTRI2, GEREDB, Pavlidis2021 (4 up, 0 down); PMID 16192470, 23625689, 24309559, 36834576, 8391813
- CYP2C8: ExTRI2, GEREDB (2 up, 0 down); PMID 16538170, 19365803, 12646173, 12369894, 11913539, 25824487
- FMO2: ExTRI2 (3 up, 0 down); PMID 16214954, 18765683
- GPR15: ExTRI2 (11 up, 0 down); PMID 33674764, 32532834, 37788725, 37963876
- STAT1: ExTRI2 (3 up, 0 down); PMID 36347318, 18607004
- FOSB (FosB proto-oncogene, AP-1 transcription factor subunit): ExTRI2; PMID 34352786
- RORA: ExTRI2; PMID 25860963
- EPAS1: ExTRI2; PMID 11798171, 26325330
- TFPI2: ExTRI2 (2 up, 0 down); PMID 32132611
- STAT6: ExTRI2 (2 up, 0 down); PMID 30090392, 37275215
- MIR608: ExTRI2; PMID 28860601
- PTPRN: ExTRI2; PMID 3203599
- IGF1: ExTRI2; PMID 31694515, 21863216
- FGF9: ExTRI2, GEREDB (7 up, 0 down); PMID 19358281
- NQO1: ExTRI2, GEREDB (53 up, 3 down); PMID 19138946, 21569840, 23800876, 30092417, 20951181, 22936816, 19474220, 31035043 and 56 more
- SOS1: ExTRI2, HTRI (3 up, 0 down); PMID 20950586, 21787760
- NFATC1: ExTRI2 (2 up, 0 down); PMID 33114603, 32429048, 19028555, 34681927
- PRB2: ExTRI2; PMID 24658119
- CRYAB: ExTRI2 (5 up, 0 down); PMID 21494593
- TDO2: ExTRI2, IntAct (4 up, 0 down); PMID 25453901, 27573671, 37344101, 25368620, 37169060, 25110054
- FLG: ExTRI2, Pavlidis2021 (30 up, 5 down); PMID 21835898, 28892018, 26276439, 28703805, 33302042, 25816564, 26061570, 29866992 and 15 more
- CTLA4 (cytotoxic T-lymphocyte associated protein 4): ExTRI2; PMID 18382861, 23798565
- MIR25: ExTRI2; PMID 24798859
- JUN: ExTRI2 (7 up, 0 down); PMID 15897893, 26183215, 31216422, 25909326, 12548657
- GSTK1: ExTRI2 (3 up, 0 down); PMID 8770536, 19118567, 20106901
- AREG: ExTRI2, GEREDB (7 up, 0 down); PMID 16929009, 23196670, 23625689, 30733286, 24309559, 15994978
- JAG1: ExTRI2 (2 up, 1 down); PMID 25825216, 29627423, 29094188, 32032581
- PRELP: ExTRI2; PMID 35716470
- TSLP (thymic stromal lymphopoietin): ExTRI2 (6 up, 3 down); PMID 30503244, 30982974, 29672862, 30578876
- VDAC2: ExTRI2; PMID 17998243
- IL6: ExTRI2, TRRUST, CytReg, GEREDB, NTNU Curated, Pavlidis2021 (63 up, 30 down); PMID 20511231, 18483242, 23349129, 21104991, 19703987, 20106948, 14678569, 21996739 and 46 more
- TGFB1 (transforming growth factor beta 1): ExTRI2, NTNU Curated (10 up, 9 down); PMID 14728982, 17606626, 33936062, 25867062, 32799115, 18786509, 14752834, 24795504 and 12 more
- SULT1C3: ExTRI2; PMID 24335393
- CD28: ExTRI2; PMID 34788602
- CTSK: ExTRI2; PMID 19934163
- AQP3 (aquaporin 3 (Gill blood group)): ExTRI2 (3 up, 0 down); PMID 37984337, 26454884
- ALDH3A1: ExTRI2, NTNU Curated (20 up, 2 down); PMID 10352681, 1416978, 29738842, 37292677, 37325935, 12604190, 8148869, 9496914 and 13 more
- ARTN: ExTRI2 (5 up, 1 down); PMID 31358547, 27869817
- PTHLH: ExTRI2 (2 up, 0 down); PMID 30689168
- SELE: ExTRI2; PMID 26860885
- PSMB5: ExTRI2; PMID 16723119
- UBE2L3: ExTRI2, GEREDB (5 up, 0 down); PMID 20478272, 26318284, 29274324, 35678668
- GSTM2: ExTRI2; PMID 36038661
- MMP2: ExTRI2, GEREDB (7 up, 3 down); PMID 19755661, 23462309, 31925646, 35316219, 23604401, 14762110, 16187295, 33000272
- ABCC2: ExTRI2, GEREDB; PMID 15833929, 21048045
- CYP1A1: ExTRI2, HTRI, TRRUST, SIGNOR, NTNU Curated, Pavlidis2021, DoRothEA_A (902 up, 31 down); PMID 16972788, 10359656, 17785579, 9698073, 12213390, 9865727, 17012224, 12376470 and 991 more
- NCF1 (neutrophil cytosolic factor 1): ExTRI2, Pavlidis2021 (10 up, 0 down); PMID 19559082, 33804845, 35455428
- SLC7A11: ExTRI2; PMID 37056388
- TFF3: ExTRI2; PMID 34801851
- IL10RA: ExTRI2 (2 up, 0 down); PMID 28098246, 29454749, 31292292
- IL33 (interleukin 33): ExTRI2 (22 up, 5 down); PMID 32214018, 31093659, 30982974, 32557721, 35527008, 35663970, 37918052, 29672862 and 3 more
- TARDBP: ExTRI2 (5 up, 0 down); PMID 28476168
- SLC35A2: ExTRI2, GEREDB (4 up, 0 down); PMID 11043581, 19525444, 18560529, 19144771
- NR5A2: ExTRI2 (2 up, 0 down); PMID 23689136
- LMO2: ExTRI2; PMID 25769544
- SCARB1: ExTRI2 (2 up, 0 down); PMID 37196526
- NCF2 (neutrophil cytosolic factor 2): ExTRI2; PMID 16107552
- NPTX1: ExTRI2; PMID 35216489
- MMP11: ExTRI2; PMID 35316219
- CDK2: ExTRI2 (3 up, 1 down); PMID 10773875, 29094188, 12761348, 23229511
- SLCO4C1: ExTRI2; PMID 21656517
- POLR2A: ExTRI2; PMID 23026235
- CXCL5 (C-X-C motif chemokine ligand 5): ExTRI2; PMID 37040733
- PRKAA2: ExTRI2; PMID 31225620
- NR1I3: ExTRI2, GEREDB (4 up, 2 down); PMID 17627975, 18978342, 17596880, 19525444
- PEMT: ExTRI2; PMID 29416063, 37606634
- BCL2: ExTRI2 (4 up, 2 down); PMID 36307019, 31925646, 30987575, 9223661, 35742838, 34139032, 22273745
- CCNO: ExTRI2 (2 up, 0 down); PMID 27554288, 27875245
- DEFB4A: ExTRI2 (2 up, 0 down); PMID 35497743
- GSTA5: ExTRI2 (3 up, 0 down); PMID 21233252, 18465118, 33148012, 18164116
- TFDP2: ExTRI2, GEREDB (2 up, 0 down); PMID 12417031
- SLC3A2: ExTRI2 (2 up, 0 down); PMID 26621329
- IL17A: ExTRI2, CytReg, NTNU Curated (21 up, 8 down); PMID 21266776, 21266768, 33491663, 27067005, 30214937, 22888330, 21858153, 31640697 and 24 more
- CCL20: ExTRI2 (5 up, 0 down); PMID 26259605, 31151139
- TGFA: ExTRI2 (6 up, 0 down); PMID 18329192, 12548657, 36068759, 8511776, 34301821
- CYP2S1: ExTRI2 (7 up, 0 down); PMID 29804525, 17277313, 21970748, 19883719, 11809848, 32913191, 16054184, 15501436
- GAPDH: ExTRI2 (2 up, 0 down); PMID 19850099
- STC2: ExTRI2, NTNU Curated (11 up, 0 down); PMID 23269473, 28696214, 25672339, 34764210, 35078862, 37562971, 27796684
- ARNT: ExTRI2, TRRUST (7 up, 2 down); PMID 19255421, 8631989, 35718489, 21742528, 15093275, 17069994, 22127542, 28956952 and 9 more
- ABCC5: GEREDB; PMID 15833929
- GPT: ExTRI2; PMID 29737914
- CSF3: ExTRI2; PMID 36355934
- CDK4: ExTRI2 (2 up, 1 down); PMID 37245164, 12761348, 23229511
- F3: ExTRI2 (8 up, 0 down); PMID 23636172, 30324315, 26019318, 31877217, 29167396
- LCT: ExTRI2; PMID 11896690
- HRK: ExTRI2, GEREDB (2 up, 0 down); PMID 18037991
- IL10: ExTRI2, CytReg, GEREDB (35 up, 3 down); PMID 20676092, 20676095, 35280469, 30283437, 31722204, 32817517, 34532729, 36056390 and 21 more
- CLEC4C: ExTRI2; PMID 35653568
- PDCD1: ExTRI2 (2 up, 0 down); PMID 37213408, 35558082
- CDC42: ExTRI2 (2 up, 0 down); PMID 27635527, 28860601
- WNT5A: ExTRI2 (4 up, 0 down); PMID 30899591, 21802500
- MMP9 (matrix metallopeptidase 9): ExTRI2, GEREDB (17 up, 3 down); PMID 19371443, 19755661, 23462309, 31925646, 27601158, 32731514, 36309615, 23604401 and 6 more
- FHL2: ExTRI2; PMID 19815066
- PLA2G4A: ExTRI2 (3 up, 0 down); PMID 19716514, 30790002
- TNFSF10: ExTRI2; PMID 37747052
- RACK1 (receptor for activated C kinase 1): ExTRI2 (2 up, 0 down); PMID 16797713
- NEUROG2: ExTRI2; PMID 34210797
- IL19: ExTRI2; PMID 30090392
- IL25: ExTRI2 (3 up, 0 down); PMID 29672862
